Organism: Bacillus pumilus SAFR-032
Source: RegPrecise 3
Regulator type: RNA regulatory element
Size: 1 genes in 1 operons
Method: comparative genomics reconstruction; positions are relative to the first gene's start codon

Regulated operons:
Operon mgtE
  Element: TGAGACTTCGTTAGG... at -370 (score 149.2)
  mgtE (BPUM_1225): Magnesium transporter

Regulon: ykoK regulon
Biological process: Magnesium homeostasis
Effector: Magnesium ion, (Mg2+)
Regulator family: RF00380
Regulog: ykoK - Bacillales
